TIAL1 (TIA1 cytotoxic granule-associated RNA binding protein-like 1)
Signalling relations curated in SPIKE. Organism: Homo sapiens.

- Upstream: MAPK14 inhibits (-) TIAL1 by phosphorylation [Reinhardt 2011, PMID 21173571]
- Downstream: TIAL1 inhibits (-) GADD45A by translational regulation [Reinhardt 2011, PMID 21173571]
- Interacts with: SMN2 [PMID 15304326]; GORASP2 (IP) [PMID 16713569]